Candidate Homo sapiens genes, from OCR of the figure and alias matching: ALB, FADD, POR, HBD, TCO, FH

Caption: Genome sequence-derived metabolic reconstruction of Pyrobaculum yellowstonensis strain WP30. HK, ATP-dependent hexokinase; PGI, phosphoglucose isomerase; PFK, ATP-dependent phosphofructokinase; FBA, fructose-bisphosphate aldolase/phosphatase; TIM, triosephosphate isomerase; GAPOR, glyceraldehyde-3-phosphate ferredoxin oxidoreductase; GAPN, nonphosphorylating glyceraldehyde-3-phosphate dehydrogenase [phosphoglycerate kinase (PGK) and NAD(P)-dependent phosphorylating GAP dehydrogenase are also present but are not shown]; PGM, phosphoglycerate mutase; GK, glycerate kinase; PYK, pyruvate kinase; PPDK, pyruvate, phosphate dikinase; PWDK, pyruvate-water dikinase; PEPC, phosphoenolpyruvate carboxylase; Fdox, oxidized ferredoxin; Fdred, reduced ferredoxin; LD, lactate dehydrogenase; PFOR, pyruvate:ferredoxin oxidoreductase; ACS, AMP-forming acetyl-CoA synthetase; CDH, citrate synthase; AH, aconitase; IDH, NADP+-dependent isocitrate dehydrogenase; KGOR, 2-oxoglutarate:ferredoxin oxidoreductase; SCS, succinyl-CoA synthetase; SQO, succinate:quinone oxidoreductase; FH, fumarase (class 1); MDH, malic dehydrogenase enzyme; SCR, succinyl-CoA reductase (NADPH); SSR, succinic semialdehyde reductase (NADPH); 4-HCl, 4-hydroxybutyrate-CoA ligase (AMP forming); 4-BUDH, 4-hydroxybutyryl-CoA dehydratase; CCH, crotonyl-CoA hydratase; 3-BUDH, (S)-3-hydroxybutyryl-CoA dehydrogenase (NAD+); ACK, acetoacetyl-CoA β-ketothiolase; HPS, 3-hexulose-6-phosphate synthase; FOR, formaldehyde:ferredoxin oxidoreductase; RPI, ribose-5-phosphate isomerase; PPS, phosphoribosyl pyrophosphate synthase; CoASH, coenzyme A; GD, glutamate dehydrogenase; POR, pyruvate:ferredoxin oxidoreductase; IOR, indolepyruvate:ferredoxin oxidoreductase; VOR, 2-ketoisovalerate:ferredoxin oxidoreductase; KGOR, 2-oxoglutarate:ferredoxin oxidoreductase; AOR, aldehyde:ferredoxin oxidoreductase; FadD, acyl-CoA ligase (acyl-CoA synthetase); FadE, acyl-CoA dehydrogenase; Fad, enoyl-CoA hydratase; Hbd, 3-hydroxyacyl-CoA dehydrogenase; FadA, 3-ketoacyl-CoA thiolase; RMP, ribulose monophosphate pathway.
Paper: Pyrobaculum yellowstonensis Strain WP30 Respires on Elemental Sulfur and/or Arsenate in Circumneutral Sulfidic Geothermal Sediments of Yellowstone National Park. Z. J. Jay, et al. Appl Environ Microbiol. 2015 Sep;81(17):5907-5916. PMC4551270, FIG 6
Pathway figure: Genome sequence-derived metabolic reconstruction of Pyrobaculum yellowstonensis strain WP30
